7-cyano-7-deazaguanine synthase
Rhea reaction RHEA:27982 (part 3 of 3)

- Pseudomonas putida (Arthrobacter siderocapsulatus): queC, 7-cyano-7-deazaguanine synthase (Q9WWW8; physiological direction left-to-right; by sequence model)
- Pseudomonas putida (strain ATCC 47054 / DSM 6125 / CFBP 8728 / NCIMB 11950 / KT2440): queC, 7-cyano-7-deazaguanine synthase (Q88NI3; physiological direction left-to-right; by sequence model)
- Pseudomonas putida (strain ATCC 700007 / DSM 6899 / JCM 31910 / BCRC 17059 / LMG 24140 / F1): queC, 7-cyano-7-deazaguanine synthase (A5VZV6; physiological direction left-to-right; by sequence model)
- Pseudomonas putida (strain GB-1): queC, 7-cyano-7-deazaguanine synthase (B0KTI3; physiological direction left-to-right; by sequence model)
- Pseudomonas putida (strain W619): queC, 7-cyano-7-deazaguanine synthase (B1JD61; physiological direction left-to-right; by sequence model)
- Pseudomonas savastanoi pv. phaseolicola (strain 1448A / Race 6) (Pseudomonas syringae pv. phaseolicola (strain 1448A / Race 6)): queC, 7-cyano-7-deazaguanine synthase (Q48FD4; physiological direction left-to-right; by sequence model)
- Pseudomonas syringae pv. syringae (strain B728a): queC, 7-cyano-7-deazaguanine synthase (Q4ZWK2; physiological direction left-to-right; by sequence model)
- Pseudomonas syringae pv. tomato (strain ATCC BAA-871 / DC3000): queC, 7-cyano-7-deazaguanine synthase (Q87Y44; physiological direction left-to-right; by sequence model)
- Psychrobacter arcticus (strain DSM 17307 / VKM B-2377 / 273-4): queC, 7-cyano-7-deazaguanine synthase (Q4FTN4; physiological direction left-to-right; by sequence model)
- Psychrobacter cryohalolentis (strain ATCC BAA-1226 / DSM 17306 / VKM B-2378 / K5): queC, 7-cyano-7-deazaguanine synthase (Q1QCP3; physiological direction left-to-right; by sequence model)
- Psychrobacter sp. (strain PRwf-1): queC, 7-cyano-7-deazaguanine synthase (A5WGB5; physiological direction left-to-right; by sequence model)
- Psychromonas ingrahamii (strain DSM 17664 / CCUG 51855 / 37): queC, 7-cyano-7-deazaguanine synthase (A1STX3; physiological direction left-to-right; by sequence model)
- Pyrobaculum aerophilum (strain ATCC 51768 / DSM 7523 / JCM 9630 / CIP 104966 / NBRC 100827 / IM2): queC, 7-cyano-7-deazaguanine synthase (Q8ZVX7; physiological direction left-to-right; by sequence model)
- Pyrococcus abyssi (strain GE5 / Orsay): queC, 7-cyano-7-deazaguanine synthase (Q9V2I3; physiological direction left-to-right; by sequence model)
- Pyrococcus furiosus (strain ATCC 43587 / DSM 3638 / JCM 8422 / Vc1): queC, 7-cyano-7-deazaguanine synthase (Q8U4N3; physiological direction left-to-right; by sequence model)
- Pyrococcus horikoshii (strain ATCC 700860 / DSM 12428 / JCM 9974 / NBRC 100139 / OT-3): queC, 7-cyano-7-deazaguanine synthase (O57836; physiological direction left-to-right; by sequence model)
- Ralstonia nicotianae (strain ATCC BAA-1114 / GMI1000) (Ralstonia solanacearum): queC, 7-cyano-7-deazaguanine synthase (Q8Y1F2; physiological direction left-to-right; by sequence model)
- Ralstonia pickettii (strain 12J): queC, 7-cyano-7-deazaguanine synthase (B2U7H6; physiological direction left-to-right; by sequence model)
- Rhizobium etli (strain ATCC 51251 / DSM 11541 / JCM 21823 / NBRC 15573 / CFN 42): queC, 7-cyano-7-deazaguanine synthase (Q2K3X0; physiological direction left-to-right; by sequence model)
- Rhizobium etli (strain CIAT 652): queC, 7-cyano-7-deazaguanine synthase (B3Q0Y0; physiological direction left-to-right; by sequence model)
- Rhizobium johnstonii (strain DSM 114642 / LMG 32736 / 3841) (Rhizobium leguminosarum bv. viciae): queC, 7-cyano-7-deazaguanine synthase (Q1MBE0; physiological direction left-to-right; by sequence model)
- Rhizobium leguminosarum bv. trifolii (strain WSM2304): queC, 7-cyano-7-deazaguanine synthase (B5ZR38; physiological direction left-to-right; by sequence model)
- Rhizobium meliloti (strain 1021) (Ensifer meliloti) (Sinorhizobium meliloti): queC, 7-cyano-7-deazaguanine synthase (Q92UN9; physiological direction left-to-right; by sequence model)
- Rhizobium rhizogenes (strain K84 / ATCC BAA-868) (Agrobacterium radiobacter): queC, 7-cyano-7-deazaguanine synthase (B9JLH9; physiological direction left-to-right; by sequence model)
- Rhizorhabdus wittichii (strain DSM 6014 / CCUG 31198 / JCM 15750 / NBRC 105917 / EY 4224 / RW1) (Sphingomonas wittichii): queC, 7-cyano-7-deazaguanine synthase (A5V652; physiological direction left-to-right; by sequence model)
- Rhodopirellula baltica (strain DSM 10527 / NCIMB 13988 / SH1): queC, 7-cyano-7-deazaguanine synthase (Q7UFU6; physiological direction left-to-right; by sequence model)
- Rhodopseudomonas palustris (strain ATCC BAA-98 / CGA009): queC, 7-cyano-7-deazaguanine synthase (Q6N608; physiological direction left-to-right; by sequence model)
- Rhodopseudomonas palustris (strain BisA53): queC, 7-cyano-7-deazaguanine synthase (Q07ML3; physiological direction left-to-right; by sequence model)
- Rhodopseudomonas palustris (strain BisB18): queC, 7-cyano-7-deazaguanine synthase (Q213Y7; physiological direction left-to-right; by sequence model)
- Rhodopseudomonas palustris (strain BisB5): queC, 7-cyano-7-deazaguanine synthase (Q136L0; physiological direction left-to-right; by sequence model)
- Rhodopseudomonas palustris (strain HaA2): queC2, 7-cyano-7-deazaguanine synthase 2 (Q2IUE0; physiological direction left-to-right; by sequence model); queC1, 7-cyano-7-deazaguanine synthase 1 (Q2IWJ9; physiological direction left-to-right; by sequence model)
- Rhodopseudomonas palustris (strain TIE-1): queC, 7-cyano-7-deazaguanine synthase (B3QKK5; physiological direction left-to-right; by sequence model)
- Rhodospirillum rubrum (strain ATCC 11170 / ATH 1.1.1 / DSM 467 / LMG 4362 / NCIMB 8255 / S1): queC, 7-cyano-7-deazaguanine synthase (Q2RSY8; physiological direction left-to-right; by sequence model)
- Rickettsia africae (strain ESF-5): queC, 7-cyano-7-deazaguanine synthase (C3PLH1; physiological direction left-to-right; by sequence model)
- Rickettsia akari (strain Hartford): queC, 7-cyano-7-deazaguanine synthase (A8GPK3; physiological direction left-to-right; by sequence model)
- Rickettsia bellii (strain OSU 85-389): queC, 7-cyano-7-deazaguanine synthase (A8GVR7; physiological direction left-to-right; by sequence model)
- Rickettsia bellii (strain RML369-C): queC, 7-cyano-7-deazaguanine synthase (Q1RJ87; physiological direction left-to-right; by sequence model)
- Rickettsia canadensis (strain McKiel): queC, 7-cyano-7-deazaguanine synthase (A8EZR4; physiological direction left-to-right; by sequence model)
- Rickettsia conorii (strain ATCC VR-613 / Malish 7): queC, 7-cyano-7-deazaguanine synthase (Q92GQ2; physiological direction left-to-right; by sequence model)
- Rickettsia felis (strain ATCC VR-1525 / URRWXCal2) (Rickettsia azadi): queC, 7-cyano-7-deazaguanine synthase (Q4UMZ0; physiological direction left-to-right; by sequence model)
- Rickettsia massiliae (strain Mtu5): queC, 7-cyano-7-deazaguanine synthase (A8F2I5; physiological direction left-to-right; by sequence model)
- Rickettsia peacockii (strain Rustic): queC, 7-cyano-7-deazaguanine synthase (C4K2L7; physiological direction left-to-right; by sequence model)
- Rickettsia prowazekii (strain Madrid E): queC, 7-cyano-7-deazaguanine synthase (Q9ZCM9; physiological direction left-to-right; by sequence model)
- Rickettsia rickettsii (strain Iowa): queC, 7-cyano-7-deazaguanine synthase (B0BUW5; physiological direction left-to-right; by sequence model)
- Rickettsia rickettsii (strain Sheila Smith): queC, 7-cyano-7-deazaguanine synthase (A8GTC6; physiological direction left-to-right; by sequence model)
- Rickettsia typhi (strain ATCC VR-144 / Wilmington): queC, 7-cyano-7-deazaguanine synthase (Q68W43; physiological direction left-to-right; by sequence model)
- Ruegeria pomeroyi (strain ATCC 700808 / DSM 15171 / DSS-3) (Silicibacter pomeroyi): queC, 7-cyano-7-deazaguanine synthase (Q5LM13; physiological direction left-to-right; by sequence model)
- Ruegeria sp. (strain TM1040) (Silicibacter sp.): queC, 7-cyano-7-deazaguanine synthase (Q1GEY7; physiological direction left-to-right; by sequence model)
- Ruthia magnifica subsp. Calyptogena magnifica: queC, 7-cyano-7-deazaguanine synthase (A1AWK9; physiological direction left-to-right; by sequence model)
- Saccharolobus solfataricus (strain ATCC 35092 / DSM 1617 / JCM 11322 / P2) (Sulfolobus solfataricus): queC, 7-cyano-7-deazaguanine synthase (Q981C9; physiological direction left-to-right; by sequence model)
- Saccharophagus degradans (strain 2-40 / ATCC 43961 / DSM 17024): queC, 7-cyano-7-deazaguanine synthase (Q21HP4; physiological direction left-to-right; by sequence model)
- Salmonella agona (strain SL483): queC, 7-cyano-7-deazaguanine synthase (B5EXJ5; physiological direction left-to-right; by sequence model)
- Salmonella arizonae (strain ATCC BAA-731 / CDC346-86 / RSK2980): queC, 7-cyano-7-deazaguanine synthase (A9MM16; physiological direction left-to-right; by sequence model)
- Salmonella choleraesuis (strain SC-B67): queC, 7-cyano-7-deazaguanine synthase (Q57SA8; physiological direction left-to-right; by sequence model)
- Salmonella dublin (strain CT_02021853): queC, 7-cyano-7-deazaguanine synthase (B5FKW0; physiological direction left-to-right; by sequence model)
- Salmonella enteritidis PT4 (strain P125109): queC, 7-cyano-7-deazaguanine synthase (B5QU45; physiological direction left-to-right; by sequence model)
- Salmonella gallinarum (strain 287/91 / NCTC 13346): queC, 7-cyano-7-deazaguanine synthase (B5R6V6; physiological direction left-to-right; by sequence model)
- Salmonella heidelberg (strain SL476): queC, 7-cyano-7-deazaguanine synthase (B4T9F0; physiological direction left-to-right; by sequence model)
- Salmonella newport (strain SL254): queC, 7-cyano-7-deazaguanine synthase (B4SWU8; physiological direction left-to-right; by sequence model)
- Salmonella paratyphi A (strain AKU_12601): queC, 7-cyano-7-deazaguanine synthase (B5BD76; physiological direction left-to-right; by sequence model)
- Salmonella paratyphi A (strain ATCC 9150 / SARB42): queC, 7-cyano-7-deazaguanine synthase (Q5PFP1; physiological direction left-to-right; by sequence model)
- Salmonella paratyphi B (strain ATCC BAA-1250 / SPB7): queC, 7-cyano-7-deazaguanine synthase (A9MWC2; physiological direction left-to-right; by sequence model)
- Salmonella paratyphi C (strain RKS4594): queC, 7-cyano-7-deazaguanine synthase (C0Q7Y0; physiological direction left-to-right; by sequence model)
- Salmonella schwarzengrund (strain CVM19633): queC, 7-cyano-7-deazaguanine synthase (B4TMD3; physiological direction left-to-right; by sequence model)
- Salmonella typhi: queC, 7-cyano-7-deazaguanine synthase (Q8XEU3; physiological direction left-to-right; by sequence model)
- Salmonella typhimurium (strain LT2 / SGSC1412 / ATCC 700720): queC, 7-cyano-7-deazaguanine synthase (Q7CR22; physiological direction left-to-right; by sequence model)
- Serratia proteamaculans (strain 568): queC, 7-cyano-7-deazaguanine synthase (A8GAR6; physiological direction left-to-right; by sequence model)
- Shewanella amazonensis (strain ATCC BAA-1098 / SB2B): queC, 7-cyano-7-deazaguanine synthase (A1S6M5; physiological direction left-to-right; by sequence model)
- Shewanella baltica (strain OS185): queC, 7-cyano-7-deazaguanine synthase (A6WN68; physiological direction left-to-right; by sequence model)
- Shewanella baltica (strain OS195): queC, 7-cyano-7-deazaguanine synthase (A9L185; physiological direction left-to-right; by sequence model)
- Shewanella baltica (strain OS223): queC, 7-cyano-7-deazaguanine synthase (B8E544; physiological direction left-to-right; by sequence model)
- Shewanella denitrificans (strain OS217 / ATCC BAA-1090 / DSM 15013): queC, 7-cyano-7-deazaguanine synthase (Q12MM8; physiological direction left-to-right; by sequence model)
- Shewanella frigidimarina (strain NCIMB 400): queC, 7-cyano-7-deazaguanine synthase (Q082U2; physiological direction left-to-right; by sequence model)
- Shewanella halifaxensis (strain HAW-EB4): queC, 7-cyano-7-deazaguanine synthase (B0TSC0; physiological direction left-to-right; by sequence model)
- Shewanella loihica (strain ATCC BAA-1088 / PV-4): queC, 7-cyano-7-deazaguanine synthase (A3QEN0; physiological direction left-to-right; by sequence model)
- Shewanella oneidensis (strain ATCC 700550 / JCM 31522 / CIP 106686 / LMG 19005 / NCIMB 14063 / MR-1): queC, 7-cyano-7-deazaguanine synthase (Q8EE85; physiological direction left-to-right; by sequence model)
- Shewanella pealeana (strain ATCC 700345 / ANG-SQ1): queC, 7-cyano-7-deazaguanine synthase (A8H532; physiological direction left-to-right; by sequence model)
- Shewanella piezotolerans (strain WP3 / JCM 13877): queC, 7-cyano-7-deazaguanine synthase (B8CM62; physiological direction left-to-right; by sequence model)
- Shewanella putrefaciens (strain CN-32 / ATCC BAA-453): queC, 7-cyano-7-deazaguanine synthase (A4Y6J4; physiological direction left-to-right; by sequence model)
- Shewanella sediminis (strain HAW-EB3): queC, 7-cyano-7-deazaguanine synthase (A8FUY4; physiological direction left-to-right; by sequence model)
- Shewanella sp. (strain ANA-3): queC, 7-cyano-7-deazaguanine synthase (A0KX75; physiological direction left-to-right; by sequence model)
- Shewanella sp. (strain MR-4): queC, 7-cyano-7-deazaguanine synthase (Q0HII5; physiological direction left-to-right; by sequence model)
- Shewanella sp. (strain MR-7): queC, 7-cyano-7-deazaguanine synthase (Q0HVF0; physiological direction left-to-right; by sequence model)
- Shewanella sp. (strain W3-18-1): queC, 7-cyano-7-deazaguanine synthase (A1RJY8; physiological direction left-to-right; by sequence model)
- Shigella boydii serotype 18 (strain CDC 3083-94 / BS512): queC, 7-cyano-7-deazaguanine synthase (B2U4P9; physiological direction left-to-right; by sequence model)
- Shigella boydii serotype 4 (strain Sb227): queC, 7-cyano-7-deazaguanine synthase (Q325F7; physiological direction left-to-right; by sequence model)
- Shigella dysenteriae serotype 1 (strain Sd197): queC, 7-cyano-7-deazaguanine synthase (Q32JK2; physiological direction left-to-right; by sequence model)
- Shigella flexneri: queC, 7-cyano-7-deazaguanine synthase (Q83M51; physiological direction left-to-right; by sequence model)
- Shigella flexneri serotype 5b (strain 8401): queC, 7-cyano-7-deazaguanine synthase (Q0T7D9; physiological direction left-to-right; by sequence model)
- Shigella sonnei (strain Ss046): queC, 7-cyano-7-deazaguanine synthase (Q3Z4V4; physiological direction left-to-right; by sequence model)
- Shouchella clausii (strain KSM-K16) (Alkalihalobacillus clausii): queC, 7-cyano-7-deazaguanine synthase (Q5WG41; physiological direction left-to-right; by sequence model)
- Sinorhizobium fredii (strain NBRC 101917 / NGR234): queC, 7-cyano-7-deazaguanine synthase (Q6W2G5; physiological direction left-to-right; by sequence model)
- Sodalis glossinidius (strain morsitans): queC, 7-cyano-7-deazaguanine synthase (Q2NV74; physiological direction left-to-right; by sequence model)
- Solidesulfovibrio magneticus (strain ATCC 700980 / DSM 13731 / RS-1) (Desulfovibrio magneticus): queC, 7-cyano-7-deazaguanine synthase (C4XPJ3; physiological direction left-to-right; by sequence model)
- Sphingopyxis alaskensis (strain DSM 13593 / LMG 18877 / RB2256) (Sphingomonas alaskensis): queC2, 7-cyano-7-deazaguanine synthase 2 (Q1GPS4; physiological direction left-to-right; by sequence model); queC1, 7-cyano-7-deazaguanine synthase 1 (Q1GTF3; physiological direction left-to-right; by sequence model)
- Staphylococcus aureus (strain COL): queC, 7-cyano-7-deazaguanine synthase (Q5HHV8; physiological direction left-to-right; by sequence model)
- Staphylococcus aureus (strain JH1): queC, 7-cyano-7-deazaguanine synthase (A6TZJ0; physiological direction left-to-right; by sequence model)
- Staphylococcus aureus (strain JH9): queC, 7-cyano-7-deazaguanine synthase (A5IQR6; physiological direction left-to-right; by sequence model)
- Staphylococcus aureus (strain MRSA252): queC, 7-cyano-7-deazaguanine synthase (Q6GIT0; physiological direction left-to-right; by sequence model)
- Staphylococcus aureus (strain MSSA476): queC, 7-cyano-7-deazaguanine synthase (Q6GBB8; physiological direction left-to-right; by sequence model)
- Staphylococcus aureus (strain MW2): queC, 7-cyano-7-deazaguanine synthase (Q7A1I5; physiological direction left-to-right; by sequence model)
- Staphylococcus aureus (strain Mu3 / ATCC 700698): queC, 7-cyano-7-deazaguanine synthase (A7WZJ4; physiological direction left-to-right; by sequence model)
- Staphylococcus aureus (strain Mu50 / ATCC 700699): queC, 7-cyano-7-deazaguanine synthase (Q99VR1; physiological direction left-to-right; by sequence model)
- Staphylococcus aureus (strain N315): queC, 7-cyano-7-deazaguanine synthase (Q7A6U7; physiological direction left-to-right; by sequence model)
- Staphylococcus aureus (strain NCTC 8325 / PS 47): queC, 7-cyano-7-deazaguanine synthase (Q2G1X6; physiological direction left-to-right; by sequence model)
- Staphylococcus aureus (strain Newman): queC, 7-cyano-7-deazaguanine synthase (A6QF21; physiological direction left-to-right; by sequence model)
- Staphylococcus aureus (strain USA300 / TCH1516): queC, 7-cyano-7-deazaguanine synthase (A8YZY3; physiological direction left-to-right; by sequence model)
- Staphylococcus aureus (strain USA300): queC, 7-cyano-7-deazaguanine synthase (Q2FIS8; physiological direction left-to-right; by sequence model)
- Staphylococcus aureus (strain bovine RF122 / ET3-1): queC, 7-cyano-7-deazaguanine synthase (Q2YSL9; physiological direction left-to-right; by sequence model)
- Staphylococcus epidermidis (strain ATCC 12228 / FDA PCI 1200): queC, 7-cyano-7-deazaguanine synthase (Q8CTH8; physiological direction left-to-right; by sequence model)
- Staphylococcus epidermidis (strain ATCC 35984 / DSM 28319 / BCRC 17069 / CCUG 31568 / BM 3577 / RP62A): queC, 7-cyano-7-deazaguanine synthase (Q5HR20; physiological direction left-to-right; by sequence model)
- Staphylococcus haemolyticus (strain JCSC1435): queC, 7-cyano-7-deazaguanine synthase (Q4L4D0; physiological direction left-to-right; by sequence model)
- Staphylococcus saprophyticus subsp. saprophyticus (strain ATCC 15305 / DSM 20229 / NCIMB 8711 / NCTC 7292 / S-41): queC, 7-cyano-7-deazaguanine synthase (Q49VQ7; physiological direction left-to-right; by sequence model)
- Stenotrophomonas maltophilia (strain K279a): queC, 7-cyano-7-deazaguanine synthase (B2FRM5; physiological direction left-to-right; by sequence model)
- Stenotrophomonas maltophilia (strain R551-3): queC, 7-cyano-7-deazaguanine synthase (B4ST23; physiological direction left-to-right; by sequence model)
- Streptococcus mutans serotype c (strain ATCC 700610 / UA159): queC, 7-cyano-7-deazaguanine synthase (Q8DUK7; physiological direction left-to-right; by sequence model)
- Streptococcus thermophilus (strain ATCC BAA-250 / LMG 18311): queC, 7-cyano-7-deazaguanine synthase (Q5M4S5; physiological direction left-to-right; by sequence model)
- Streptococcus thermophilus (strain ATCC BAA-491 / LMD-9): queC, 7-cyano-7-deazaguanine synthase (Q03L16; physiological direction left-to-right; by sequence model)
- Streptococcus thermophilus (strain CNRZ 1066): queC, 7-cyano-7-deazaguanine synthase (Q5M064; physiological direction left-to-right; by sequence model)
- Stutzerimonas stutzeri (strain A1501) (Pseudomonas stutzeri): queC, 7-cyano-7-deazaguanine synthase (A4VN94; physiological direction left-to-right; by sequence model)
- Sulfolobus acidocaldarius (strain ATCC 33909 / DSM 639 / JCM 8929 / NBRC 15157 / NCIMB 11770): queC, 7-cyano-7-deazaguanine synthase (Q4JBY3; physiological direction left-to-right; by sequence model)
- Sulfurihydrogenibium sp. (strain YO3AOP1): queC, 7-cyano-7-deazaguanine synthase (B2V5L9; physiological direction left-to-right; by sequence model)
- Sulfurimonas denitrificans (strain ATCC 33889 / DSM 1251) (Thiomicrospira denitrificans (strain ATCC 33889 / DSM 1251)): queC, 7-cyano-7-deazaguanine synthase (Q30RN3; physiological direction left-to-right; by sequence model)
- Sulfurisphaera tokodaii (strain DSM 16993 / JCM 10545 / NBRC 100140 / 7) (Sulfolobus tokodaii): queC2, 7-cyano-7-deazaguanine synthase 2 (Q96Y49; physiological direction left-to-right; by sequence model); queC1, 7-cyano-7-deazaguanine synthase 1 (Q96ZD9; physiological direction left-to-right; by similarity)
- Sulfurovum sp. (strain NBC37-1): queC, 7-cyano-7-deazaguanine synthase (A6Q9Q9; physiological direction left-to-right; by sequence model)
- Synechococcus elongatus (strain ATCC 33912 / PCC 7942 / FACHB-805) (Anacystis nidulans R2): queC, 7-cyano-7-deazaguanine synthase (Q31NK6; physiological direction left-to-right; by sequence model)
- Synechococcus sp. (strain ATCC 27144 / PCC 6301 / SAUG 1402/1) (Anacystis nidulans): queC, 7-cyano-7-deazaguanine synthase (Q5N5K7; physiological direction left-to-right; by sequence model)
- Synechococcus sp. (strain CC9311): queC, 7-cyano-7-deazaguanine synthase (Q0I671; physiological direction left-to-right; by sequence model)
- Synechococcus sp. (strain CC9605): queC, 7-cyano-7-deazaguanine synthase (Q3AGF3; physiological direction left-to-right; by sequence model)
- Synechococcus sp. (strain CC9902): queC, 7-cyano-7-deazaguanine synthase (Q3AUG1; physiological direction left-to-right; by sequence model)
- Synechococcus sp. (strain RCC307): queC, 7-cyano-7-deazaguanine synthase (A5GWT8; physiological direction left-to-right; by sequence model)
- Synechococcus sp. (strain WH7803): queC, 7-cyano-7-deazaguanine synthase (A5GPN0; physiological direction left-to-right; by sequence model)
- Synechocystis sp. (strain ATCC 27184 / PCC 6803 / Kazusa): queC, 7-cyano-7-deazaguanine synthase (Q55468; physiological direction left-to-right; by sequence model)
- Syntrophobacter fumaroxidans (strain DSM 10017 / MPOB): queC, 7-cyano-7-deazaguanine synthase (A0LJR5; physiological direction left-to-right; by sequence model)
- Syntrophotalea carbinolica (strain DSM 2380 / NBRC 103641 / GraBd1) (Pelobacter carbinolicus): queC, 7-cyano-7-deazaguanine synthase (Q3A090; physiological direction left-to-right; by sequence model)
- Syntrophus aciditrophicus (strain SB): queC, 7-cyano-7-deazaguanine synthase (Q2LVL3; physiological direction left-to-right; by sequence model)
- Thermococcus kodakarensis (strain ATCC BAA-918 / JCM 12380 / KOD1) (Pyrococcus kodakaraensis (strain KOD1)): queC, 7-cyano-7-deazaguanine synthase (Q5JHU5; physiological direction left-to-right; by sequence model)
- Thermoplasma acidophilum (strain ATCC 25905 / DSM 1728 / JCM 9062 / NBRC 15155 / AMRC-C165): queC, 7-cyano-7-deazaguanine synthase (Q9HJL6; physiological direction left-to-right; by sequence model)
- Thermoplasma volcanium (strain ATCC 51530 / DSM 4299 / JCM 9571 / NBRC 15438 / GSS1): queC, 7-cyano-7-deazaguanine synthase (Q979P0; physiological direction left-to-right; by sequence model)
- Thermosynechococcus vestitus (strain NIES-2133 / IAM M-273 / BP-1): queC, 7-cyano-7-deazaguanine synthase (Q8DI59; physiological direction left-to-right; by sequence model)
- Thiobacillus denitrificans (strain ATCC 25259 / T1): queC, 7-cyano-7-deazaguanine synthase (Q3SGT8; physiological direction left-to-right; by sequence model)
- Trichodesmium erythraeum (strain IMS101): queC, 7-cyano-7-deazaguanine synthase (Q114E1; physiological direction left-to-right; by sequence model)
- Trichormus variabilis (strain ATCC 29413 / PCC 7937) (Anabaena variabilis): queC, 7-cyano-7-deazaguanine synthase (Q3MAK6; physiological direction left-to-right; by sequence model)
- Verminephrobacter eiseniae (strain EF01-2): queC, 7-cyano-7-deazaguanine synthase (A1WSR5; physiological direction left-to-right; by sequence model)
- Vesicomyosocius okutanii subsp. Calyptogena okutanii (strain HA): queC, 7-cyano-7-deazaguanine synthase (A5CWP9; physiological direction left-to-right; by sequence model)
- Vibrio campbellii (strain ATCC BAA-1116): queC, 7-cyano-7-deazaguanine synthase (A7MW43; physiological direction left-to-right; by sequence model)
- Vibrio cholerae serotype O1 (strain ATCC 39315 / El Tor Inaba N16961): queC, 7-cyano-7-deazaguanine synthase (Q9KS93; physiological direction left-to-right; by sequence model)
- Vibrio cholerae serotype O1 (strain ATCC 39541 / Classical Ogawa 395 / O395): queC, 7-cyano-7-deazaguanine synthase (A5F8G4; physiological direction left-to-right; by sequence model)
- Vibrio cholerae serotype O1 (strain M66-2): queC, 7-cyano-7-deazaguanine synthase (C3LM61; physiological direction left-to-right; by sequence model)
- Vibrio parahaemolyticus serotype O3:K6 (strain RIMD 2210633): queC, 7-cyano-7-deazaguanine synthase (Q87P80; physiological direction left-to-right; by sequence model)
- Vibrio vulnificus (strain CMCP6): queC, 7-cyano-7-deazaguanine synthase (Q8D985; physiological direction left-to-right; by sequence model)
- Vibrio vulnificus (strain YJ016): queC, 7-cyano-7-deazaguanine synthase (Q7ML86; physiological direction left-to-right; by sequence model)
- Wolinella succinogenes (strain ATCC 29543 / DSM 1740 / CCUG 13145 / JCM 31913 / LMG 7466 / NCTC 11488 / FDC 602W) (Vibrio succinogenes): queC, 7-cyano-7-deazaguanine synthase (Q7M8H4; physiological direction left-to-right; by sequence model)
- Xanthomonas campestris pv. campestris (strain 8004): queC, 7-cyano-7-deazaguanine synthase (Q4UXK8; physiological direction left-to-right; by sequence model)
- Xanthomonas campestris pv. campestris (strain ATCC 33913 / DSM 3586 / NCPPB 528 / LMG 568 / P 25): queC, 7-cyano-7-deazaguanine synthase (Q8P6F6; physiological direction left-to-right; by sequence model)
- Xanthomonas campestris pv. campestris (strain B100): queC, 7-cyano-7-deazaguanine synthase (B0RPZ6; physiological direction left-to-right; by sequence model)
- Xanthomonas citri pv. citri (strain 306): queC, 7-cyano-7-deazaguanine synthase (Q8PHW1; physiological direction left-to-right; by sequence model)
- Xanthomonas euvesicatoria pv. vesicatoria (strain 85-10) (Xanthomonas campestris pv. vesicatoria): queC, 7-cyano-7-deazaguanine synthase (Q3BQG4; physiological direction left-to-right; by sequence model)
- Xanthomonas oryzae pv. oryzae (strain KACC10331 / KXO85): queC, 7-cyano-7-deazaguanine synthase (Q5H288; physiological direction left-to-right; by sequence model)
- Xanthomonas oryzae pv. oryzae (strain MAFF 311018): queC, 7-cyano-7-deazaguanine synthase (Q2P553; physiological direction left-to-right; by sequence model)
- Xanthomonas oryzae pv. oryzae (strain PXO99A): queC, 7-cyano-7-deazaguanine synthase (B2STI7; physiological direction left-to-right; by sequence model)
- Xylella fastidiosa (strain 9a5c): queC, 7-cyano-7-deazaguanine synthase (Q9PCC3; physiological direction left-to-right; by sequence model)
- Xylella fastidiosa (strain M12): queC, 7-cyano-7-deazaguanine synthase (B0U2I4; physiological direction left-to-right; by sequence model)
- Xylella fastidiosa (strain M23): queC, 7-cyano-7-deazaguanine synthase (B2I4Y4; physiological direction left-to-right; by sequence model)
- Xylella fastidiosa (strain Temecula1 / ATCC 700964): queC, 7-cyano-7-deazaguanine synthase (Q87CW1; physiological direction left-to-right; by sequence model)
- Yersinia enterocolitica serotype O:8 / biotype 1B (strain NCTC 13174 / 8081): queC, 7-cyano-7-deazaguanine synthase (A1JNM3; physiological direction left-to-right; by sequence model)
- Yersinia pestis: queC, 7-cyano-7-deazaguanine synthase (Q8ZC72; physiological direction left-to-right; by sequence model)
- Yersinia pestis (strain Pestoides F): queC, 7-cyano-7-deazaguanine synthase (A4TPD5; physiological direction left-to-right; by sequence model)
- Yersinia pestis bv. Antiqua (strain Angola): queC, 7-cyano-7-deazaguanine synthase (A9QZP5; physiological direction left-to-right; by sequence model)
- Yersinia pestis bv. Antiqua (strain Antiqua): queC, 7-cyano-7-deazaguanine synthase (Q1C4L5; physiological direction left-to-right; by sequence model)
- Yersinia pestis bv. Antiqua (strain Nepal516): queC, 7-cyano-7-deazaguanine synthase (Q1CL58; physiological direction left-to-right; by sequence model)
- Yersinia pseudotuberculosis serotype I (strain IP32953): queC, 7-cyano-7-deazaguanine synthase (Q66DS7; physiological direction left-to-right; by sequence model)
- Yersinia pseudotuberculosis serotype IB (strain PB1/+): queC, 7-cyano-7-deazaguanine synthase (B2K6W4; physiological direction left-to-right; by sequence model)
- Yersinia pseudotuberculosis serotype O:1b (strain IP 31758): queC, 7-cyano-7-deazaguanine synthase (A7FLB7; physiological direction left-to-right; by sequence model)
- Yersinia pseudotuberculosis serotype O:3 (strain YPIII): queC, 7-cyano-7-deazaguanine synthase (B1JHR4; physiological direction left-to-right; by sequence model)
- Zymomonas mobilis subsp. mobilis (strain ATCC 31821 / ZM4 / CP4): queC, 7-cyano-7-deazaguanine synthase (Q5NNR3; physiological direction left-to-right; by sequence model)

Literature: PMID:26228534, PMID:19354300
